MNXR121926: RXN-7250.c

Reaction: 1D-myo-inositol 1,2-bisphosphate + phosphate = 1D-myo-inositol 1,2,3-trisphosphate + H2O
Mass and charge balanced.
Compounds:
- 1D-myo-inositol 1,2-bisphosphate (MNXM7253; chebi:195539), C6H10O12P2, charge -4, SMILES O=P([O-])([O-])O[C@@H]1[C@H](O)[C@@H](O)[C@H](O)[C@@H](O)[C@@H]1OP(=O)([O-])[O-]
- phosphate (MNXM9; chebi:43474), HO4P, charge -2, SMILES [H]OP(=O)([O-])[O-]
- 1D-myo-inositol 1,2,3-trisphosphate (MNXM8501; chebi:195536), C6H9O15P3, charge -6, SMILES O=P([O-])([O-])O[C@@H]1[C@H](OP(=O)([O-])[O-])[C@@H](O)[C@H](O)[C@@H](O)[C@@H]1OP(=O)([O-])[O-]
- H2O (WATER; mnx:WATER), H2O, charge 0, SMILES [H]O[H]
EC numbers: 3.1.3.62 (multiple inositol-polyphosphate phosphatase)

The same reaction in each source database:
- MetaCyc RXN-7250: D-myo-inositol (1,2,3) trisphosphate + H2O => D-myo-inositol (1,2) bisphosphate + phosphate
- ModelSEED rxn24274 (RXN-7250.c): H2O + 1D-myo-inositol (1,2,3) trisphosphate = Phosphate + 1D-myo-inositol (1,2) biphosphate
- ModelSEED rxn30895 (RXN-7250; reac_921): H2O + 1D-myo-inositol (1,2,3) trisphosphate = Phosphate + 1D-myo-inositol (1,2) biphosphate
- ModelSEED rxn32614 (RXN-7250; rxn1246_p): H2O + 1D-myo-inositol (1,2,3) trisphosphate = Phosphate + 1D-myo-inositol (1,2) biphosphate
- ModelSEED rxn32621 (RXN-7250; rxn1246_v): H2O + 1D-myo-inositol (1,2,3) trisphosphate = Phosphate + 1D-myo-inositol (1,2) biphosphate
